microRNA: hsa-miR-4651
Species: Mus musculus
Database: miRTarBase
Content: experimentally tested microRNA to target interactions; genes are those of the organism named

Weak evidence from HITS-CLIP聽, PMID 24038734 (1):
- Plcg2 (phospholipase C, gamma 2)
